Reaction: (2S,3R)-3-hydroxybutane-1,2,3-tricarboxylate = 2-methyl-cis-aconitate + H2O
Mass and charge balanced.
Compounds:
- (2S,3R)-3-hydroxybutane-1,2,3-tricarboxylate (MNXM1104204; chebi:57429), C7H7O7, charge -3, SMILES C[C@](O)(C(=O)[O-])[C@H](CC(=O)[O-])C(=O)[O-]
- 2-methyl-cis-aconitate (MNXM1792; chebi:57872), C7H5O6, charge -3, SMILES C/C(C(=O)[O-])=C(\CC(=O)[O-])C(=O)[O-]
- H2O (WATER; mnx:WATER), H2O, charge 0, SMILES [H]O[H]

The same reaction in each source database:
- BiGG: Methylisocitrate = Cis-2-Methylaconitate + H2O H2O
- KEGG: (2S,3R)-3-Hydroxybutane-1,2,3-tricarboxylate <=> (Z)-But-2-ene-1,2,3-tricarboxylate + H2O
- MetaCyc: (2R,3S)-2-methylisocitrate <=> cis-2-methylaconitate + H2O
- Rhea: (2S,3R)-3-hydroxybutane-1,2,3-tricarboxylate = 2-methyl-cis-aconitate + H2O
- Rhea: 3-hydroxybutane-1,2,3-tricarboxylate = 2-methyl-cis-aconitate + H2O
- SABIO-RK: (2S,3R)-3-Hydroxybutane-1,2,3-tricarboxylate = H2O + (Z)-But-2-ene-1,2,3-tricarboxylate
- ModelSEED: Methylisocitrate = H2O + cis-2-Methylaconitate
- ModelSEED: H2O + cis-2-Methylaconitate = Methylisocitrate
- VMH: Water + (Z)-but-2-ene-1,2,3-tricarboxylate => (2S,3R)-3-hydroxybutane-1,2,3-tricarboxylate

Names: 2-methylisocitrate dehydratase; (2S,3R)-3-hydroxybutane-1,2,3-tricarboxylate hydro-lyase; (2S,3R)-3-Hydroxybutane-1,2,3-tricarboxylate hydro-lyase; (2S,3R)-3-hydroxybutane-1,2,3-tricarboxylate hydro-lyase [(Z)-but-2-ene-1,2,3-tricarboxylate-forming]; R04425; methyl-cis-aconitic acid hydratase; rxn114_m; rxn114_p; rxn114_v
EC numbers: 4.2.1.99 (2-methylisocitrate dehydratase)
Source identifiers: BiGG MICITDr, KEGG R04425, MetaCyc 4.2.1.99-RXN, Rhea 17941, Rhea 57500, SABIO-RK 4112, ModelSEED rxn03061, ModelSEED rxn33768, ModelSEED rxn33769, ModelSEED rxn33789, VMH MICITD, VMH MICITDr
MetaNetX MNXR145622
